MNXR117073: reaction in the MetaNetX namespace

Reaction: dimeric urushiol peroxide + H2O = O2 + 2 3-[(8Z,11E,13Z)-pentadeca-8,11,13-trien-1-yl] )catechol
Mass and charge balanced.
Compounds:
- dimeric urushiol peroxide (MNXM17301; metacycM:CPD-9598), C42H58O5, charge 0, SMILES C/C=C\C=C\C=C\C(CCCCCCCC1=CC=CC(O)=C1O)OC(/C=C/C=C/C=C\C)CCCCCCCC1=C(O)C(O)=CC=C1
- H2O (WATER; mnx:WATER), H2O, charge 0, SMILES [H]O[H]
- O2 (MNXM735438; chebi:15379), O2, charge 0, SMILES O=O
- 3-[(8Z,11E,13Z)-pentadeca-8,11,13-trien-1-yl] )catechol (MNXM8881; metacycM:CPD-12620), C21H30O2, charge 0, SMILES C/C=C\C=C\C/C=C\CCCCCCCC1=CC=CC(O)=C1O
EC numbers: 1.10.3

The same reaction in each source database:
- MetaCyc RXN-11657: 2 3-[(8Z,11E,13Z)-pentadeca-8,11,13-trien-1-yl] )catechol + dioxygen => dimeric urushiol peroxide + H2O
- ModelSEED rxn43210: O2 + 2 3-(8'Z,11' E,13' Z-pentadecatrienyl )catechol = H2O + dimeric urushiol peroxide
